MNXR165996: 25/26-hydroxycholesterol 7alpha-hydroxylase

Reaction: reduced [NADPH--hemoprotein reductase] + (25R)-cholest-5-ene-3beta,26-diol + O2 = oxidized [NADPH--hemoprotein reductase] + (25R)-cholest-5-en-3beta,7alpha,26-triol + H2O
Not balanced or not checked.
Compounds:
- reduced [NADPH--hemoprotein reductase] (MNXM1090405; rheaG:11964)
- (25R)-cholest-5-ene-3beta,26-diol (MNXM1363872; chebi:76591), C27H46O2, charge 0, SMILES C[C@@H](CO)CCC[C@@H](C)[C@H]1CC[C@H]2[C@@H]3CC=C4C[C@@H](O)CC[C@]4(C)[C@H]3CC[C@]12C
- O2 (MNXM735438; chebi:15379), O2, charge 0, SMILES O=O
- oxidized [NADPH--hemoprotein reductase] (MNXM1090406; rheaG:11965)
- (25R)-cholest-5-en-3beta,7alpha,26-triol (MNXM1104086; chebi:76592), C27H46O3, charge 0, SMILES C[C@@H](CO)CCC[C@@H](C)[C@H]1CC[C@H]2[C@@H]3[C@H](O)C=C4C[C@@H](O)CC[C@]4(C)[C@H]3CC[C@]12C
- H2O (WATER; mnx:WATER), H2O, charge 0, SMILES [H]O[H]
EC numbers: 1.14.14.29 (25/26-hydroxycholesterol 7alpha-hydroxylase)

The same reaction in each source database:
- Rhea 19041: (25R)-cholest-5-ene-3beta,26-diol + reduced [NADPH--hemoprotein reductase] + O2 = (25R)-cholest-5-en-3beta,7alpha,26-triol + oxidized [NADPH--hemoprotein reductase] + H2O + H(+)
